MNXR153909: 3-dehydro-chenodehydroxycholic acid formation

Reaction: 3-Dehydrochenodeoxychollyc acid (MNXM1091750) + NADP(+) (MNXM5) + 2 H2O (WATER) = chenodeoxycholate (MNXM727182) + O2 (MNXM735438) + NADPH (MNXM738702)
Not balanced or not checked.

The same reaction in each source database:
- BiGG 3DHCDCAS (3-dehydro-chenodehydroxycholic acid formation): 2 H2O H2O + Nicotinamide adenine dinucleotide phosphate + 3-Dehydrochenodeoxychollyc acid; 7oxo-3alpha-hydroxy-5beta-cholan-24-oic acid = H+ + Nicotinamide adenine dinucleotide phosphate - reduced + O2 O2 + Chenodeoxycholate
